Regulon: YcjW regulon
Species: Escherichia coli K-12 MG1655
Database: RegulonDB 14.5
Description: YcjW is a transcriptional regulator involved in the control of carbohydrate metabolism genes . ycjW was identified in a screen for genes that reduce the lethal effects of stress. A ycjW insertion mutant is more sensitive than wild type to mitomycin C [].
Encoded by: ycjW
Also called: YcjW; putative LacI-type DNA-binding transcriptional regulator YcjW
Active forms: YcjW
Regulator type: transcription factor
Targets: 12 genes (0 activated, 12 repressed, 0 both)
Site symmetry: inverted-repeat
Sequences: binding site in capitals, flanks in lower case

Regulated transcription units and genes:
- ycjMNOPQRSTUV-ymjB-ompG: ycjM, glucosylglycerate phosphorylase; ycjN, putative ABC transporter substrate binding lipoprotein YcjN; ycjO, putative ABC transporter membrane subunit YcjO; ycjP, putative ABC transporter membrane subunit YcjP; ycjQ, D-guloside 3-dehydrogenase; ycjR, 3-dehydro-D-guloside 4-epimerase; ycjS, D-glucoside 3-dehydrogenase; ycjT, kojibiose phosphorylase; ycjU, β-phosphoglucomutase; ycjV, putative ABC transporter ATP-binding protein YcjV; ymjB, hypothetical protein YmjB; ompG, outer membrane porin G
    repressor, site tctcgtttcaTGGGACCGCTACCAcggaaaggca at -19.5 from the first gene; strong evidence (binding of purified proteins; gene expression analysis). PMID 31253770
